Regulon: GlpR regulon
Species: Citrobacter koseri ATCC BAA-895
Database: RegPrecise 3
Biological process: Glycerol utilization
Effector: Glycerol 3-phosphate
Regulator family: DeoR
Regulator locus tag: CKO_04841
Regulog: GlpR - Enterobacteriales
Regulator type: Transcription factor
Regulation mode: repressor
Size: 10 genes in 6 operons
Method: comparative genomics reconstruction; positions are relative to the first gene's start codon

Regulated operons:
- glpE. Site: TGTTCGTTATCGAGCA at -168 (score 5.1). Genes: glpE (CKO_04844): thiosulfate sulfurtransferase.
- glpD. Site: TGCTCGATAACGAACA at -50 (score 5.4). Genes: glpD (CKO_04845): aerobic glycerol-3-phosphate dehydrogenase.
- glpT-glpQ. Site: CGCGCATAATCGCTCA at -210 (score 4.2). Genes: glpT (CKO_00537): glycerol-3-phosphate transporter; glpQ (CKO_00538): glycerophosphoryl diester phosphodiesterase.
- glpA-glpB-glpC. Site: TGCGCGAAATCAAACA at -69 (score 5). Genes: glpA (CKO_00536): anaerobic glycerol-3-phosphate dehydrogenase subunit A; glpB (CKO_00535): anaerobic glycerol-3-phosphate dehydrogenase subunit B; glpC (CKO_00534): anaerobic glycerol-3-phosphate dehydrogenase subunit C.
- glpR. Site: TGCGCGAAAACGAACA at -134 (score 5.2). Genes: glpR (CKO_04841): glycerol-3-phosphate regulon repressor.
- glpF-glpK. Sites: GGCGCGATAACGCTCA at -162 (score 4.2); TGCTCGTTAACGATAA at -99 (score 5.2). Genes: glpF (CKO_03071): glycerol uptake facilitator protein; glpK (CKO_03072): glycerol kinase.
